# serinc5, serine incorporator 5 (Danio rerio)

Lipid-related gene in the LIPID MAPS Proteome Database (LMP011784). Gene ID 406835. UniProt Q803X0.

Synonyms: sb:cb651; zgc:55396; wu:fb37d09
GO function: L-serine transmembrane transporter activity (IEA)
GO process: myelination (IEA); phosphatidylserine metabolic process (IEA); sphingolipid metabolic process (IEA)
GO component: membrane (IEA)
Domains: Serinc5; Serine incorporator/TMS membrane protein